MNXR205587: reaction in the MetaNetX namespace

Reaction: NADH (MNXM10) + diphosphate (MNXM11) + propanoyl-CoA (MNXM1364266) + 7'-Carboxy-alpha-chromanol (MNXM39011) + AMP (MNXM728294) + H2O2 (MNXM732620) = 9'-Carboxy-alpha-chromanol (MNXM39475) + ATP (MNXM3) + CoA (MNXM727276) + O2 (MNXM735438) + NAD(+) (MNXM8)
Not balanced or not checked.
Compounds:
- NADH (MNXM10; chebi:57945), C21H27N7O14P2, charge -2, SMILES NC(=O)C1=CN([C@@H]2O[C@H](COP(=O)([O-])OP(=O)([O-])OC[C@H]3O[C@@H](N4C=NC5=C4N=CN=C5N)[C@H](O)[C@@H]3O)[C@@H](O)[C@H]2O)C=CC1
- diphosphate (MNXM11; chebi:33019), HO7P2, charge -3, SMILES [H]OP(=O)([O-])OP(=O)([O-])[O-]
- propanoyl-CoA (MNXM1364266; chebi:57392), C24H36N7O17P3S, charge -4, SMILES CCC(=O)SCCNC(=O)CCNC(=O)[C@H](O)C(C)(C)COP(=O)([O-])OP(=O)([O-])OC[C@H]1O[C@@H](N2C=NC3=C2N=CN=C3N)[C@H](O)[C@@H]1OP(=O)([O-])[O-]
- 7'-Carboxy-alpha-chromanol (MNXM39011; chebi:175455), C21H32O4, charge 0, SMILES CC1=C(C)C2=C(CC[C@@](C)(CCCC(C)CCC(=O)O)O2)C(C)=C1O
- AMP (MNXM728294; chebi:456215), C10H12N5O7P, charge -2, SMILES NC1=NC=NC2=C1N=CN2[C@@H]1O[C@H](COP(=O)([O-])[O-])[C@@H](O)[C@H]1O
- H2O2 (MNXM732620; chebi:16240), H2O2, charge 0, SMILES [H]OO[H]
- 9'-Carboxy-alpha-chromanol (MNXM39475; chebi:175124), C24H38O4, charge 0, SMILES CC1=C(C)C2=C(CC[C@](C)(CCC[C@@H](C)CCCC(C)C(=O)O)O2)C(C)=C1O
- ATP (MNXM3; chebi:30616), C10H12N5O13P3, charge -4, SMILES NC1=NC=NC2=C1N=CN2[C@@H]1O[C@H](COP(=O)([O-])OP(=O)([O-])OP(=O)([O-])[O-])[C@@H](O)[C@H]1O
- CoA (MNXM727276; chebi:57287), C21H32N7O16P3S, charge -4, SMILES CC(C)(COP(=O)([O-])OP(=O)([O-])OC[C@H]1O[C@@H](N2C=NC3=C2N=CN=C3N)[C@H](O)[C@@H]1OP(=O)([O-])[O-])[C@@H](O)C(=O)NCCC(=O)NCCS
- O2 (MNXM735438; chebi:15379), O2, charge 0, SMILES O=O
- NAD(+) (MNXM8; chebi:57540), C21H26N7O14P2, charge -1, SMILES NC(=O)C1=CC=C[N+]([C@@H]2O[C@H](COP(=O)([O-])OP(=O)([O-])OC[C@H]3O[C@@H](N4C=NC5=C4N=CN=C5N)[C@H](O)[C@@H]3O)[C@@H](O)[C@H]2O)=C1

The same reaction in each source database:
- VMH HMR_6486: Water + O2 + h + Nicotinamide adenine dinucleotide + Coenzyme A + ATP + 9-Carboxy-alpha-chromanol => Nicotinamide adenine dinucleotide - reduced + Propanoyl-CoA + AMP + Diphosphate + Hydrogen peroxide + 7-Carboxy-alpha-chromanol + hydroxide ion
